MNXR179707: peroxidase, putative

Reaction: lignin (MNXM60109) = (E)-coniferol (MNXM880)
Not balanced or not checked.
Compounds:
- lignin (MNXM60109; chebi:6457)
- (E)-coniferol (MNXM880; chebi:17745), C10H12O3, charge 0, SMILES COC1=CC(/C=C/CO)=CC=C1O
EC numbers: 1.11.1.7 (peroxidase)

The same reaction in each source database:
- ModelSEED rxn31237 (peroxidase, putative; R_R02596_c): Coniferol = Lignin
